Mechanisms of lactate-BDNF interaction following physical exercise
Lactate and BDNF: Key Mediators of Exercise Induced Neuroplasticity?. Patrick Müller, et al. J Clin Med. 2020 Apr;9(4):1136. PMC7230639, F1

Potential mechanisms of lactate-BDNF interaction following physical exercise. Physical exercise is associated with intensity-dependent increase of lactate levels. Lactate can cross the blood-brain barrier (BBB) via different monocarboxylate transporters (MCT‘s). Furthermore, lactate binding to the hydroxycarboxylic acid receptor (HCAR1) at the BBB can induce angiogenesis. In neurons, lactate exerts several neurotrophic and metabolic effects through transmembrane transport via MCT’s and direct binding to HCAR1. Firstly, lactate binding to HCAR1 on neurons inhibits the adenylate cyclase (AC) and thus decreases cAMP, resulting reduced BDNF expression and regulatory function in the control of blood flow, and synaptic functions. Secondly, lactate can induce the PGC1α/FNDC5/BDNF pathway through SIRT1 activation. Thirdly, lactate increases intracellular NADH, resulting in enhanced calcium levels and BDNF gene expression. Released BDNF can then enhance neuroplasticity via different neurobiological mechanisms (e.g., neurogenesis, synaptogenesis, growth of dendritic spines, long-term potentiation [LTP]).

Automatic matches of the figure's words to Homo sapiens gene names (unchecked): SIRT1, BDNF, HCAR1, FNDC5
